# KAAG1
Organism: Homo sapiens
Identifier: Q9UBP8
Protein name: Kidney-associated antigen 1

Regulation collected from pathway and interaction resources:
1. E2F4 (Transcription factor E2F4) regulates transcription of KAAG1 [HTRIdb; PMID 17531812]